Pathway figure: VB10, a new blood biomarker for differential diagnosis and recovery monitoring of acute viral and bacterial infections
Paper: VB10, a new blood biomarker for differential diagnosis and recovery monitoring of acute viral and bacterial infections. Sathyabaarathi Ravichandran, et al. EBioMedicine. 2021 May;67:103352. PMC8099739, F2
Automatic matches of the figure's words to Homo sapiens gene names (unchecked): ISG15, IFIH1, CTNNB1, RUNX2, IFNG, CCN3
Automatic matches of the figure's words to Mus musculus gene names (unchecked): Isg15, Ifih1, Ctnnb1, Runx2, Ifng, Ccn3

Caption: Networks depicting the ‘response cores’ in (a) viral and (b) bacterial infections. The networks in each case correspond to the top-ranked perturbations in infection as compared to healthy controls. The viral core consists of 1043 nodes and 1,151 edges, of which 62 belong to DEGsetV (46-up, 15-down, FC > ± 1.5, q ≤ 0.01) while the bacterial core consists of 1393 nodes, 1845 edges of which 287 belong to DEGsetB (104-up, 183-down, FC > ± 1.5, q ≤ 0.01). The hubs are labeled by their respective functional categories (from Reactome) obtained through a pathway enrichment analysis of the hub gene and its first neighbors using a hypergeometric test (q ≤ 0.01).
